EC 5.1.3.14: UDP-N-acetylglucosamine 2-epimerase (non-hydrolysing) (BRENDA) (part 1 of 3)
Reaction: UDP-N-acetyl-alpha-D-glucosamine = UDP-N-acetyl-alpha-D-mannosamine
Class: Isomerases > Racemases and epimerases > Acting on carbohydrates and derivatives
Synonyms: Epimerase, uridine diphosphoacetylglucosamine 2-, GNE, GNE/MNK, GNE1, GNE2, His-rGNE, More, NeuC protein, non-hydrolyzing UDP-N-acetylglucosamine 2-epimerase, UDP-GlcNAc 2'-epimerase, UDP-GlcNAc 2-epimerase, UDP-GlcNAc 2-epimerase/ManAc kinase, UDP-GlcNAc 2-epimerase/ManNAc kinase, UDP-GlcNAc 2-epimerase/ManNAc kinase gene, UDP-GlcNAc-2-epimerase, UDP-N-acetylglucosamine 2'-epimerase, UDP-N-acetylglucosamine 2-epimerase, UDP-N-acetylglucosamine 2-epimerase/N-acetylmannosamine kinase, UDP-N-acetylglucosamine-2-epimerase, UDP-N-acetylglucosamine-2-epimerase/N-acetylmannosamine kinase, Uridine diphosphate-N-acetylglucosamine-2'-epimerase, Uridine diphospho-N-acetylglucosamine 2'-epimerase, Uridine diphosphoacetylglucosamine 2'-epimerase
BRENDA pathways: metabolism of amino sugars and derivatives
KEGG pathways: Amino sugar and nucleotide sugar metabolism
MetaCyc pathways: Escherichia coli serotype O:1B/Salmonella enterica serotype O:42 O antigen biosynthesis; Escherichia coli serotype O:85/Salmonella enterica serotype O:17 O antigen biosynthesis; Salmonella enterica serotype O:54 O antigen biosynthesis; UDP-N-acetyl-alpha-D-mannosaminouronate biosynthesis; poly(3-O-beta-D-glucopyranosyl-N-acetylgalactosamine 1-phosphate) wall teichoic acid biosynthesis; poly(glycerol phosphate) wall teichoic acid biosynthesis; poly(ribitol phosphate) wall teichoic acid biosynthesis I (B. subtilis); poly(ribitol phosphate) wall teichoic acid biosynthesis II (S. aureus)

Spivak, C.T.; Roseman, S. UDP-N-acetyl-D-glucosamine 2'-epimerase (1966), Methods Enzymol., 9, 612-615.
Organisms: Rattus norvegicus
Reaction and mechanism: UDP-N-acetyl-alpha-D-glucosamine = UDP-N-acetyl-alpha-D-mannosamine (UDP-N-acetyl-D-mannosamine is not an intermediate); UDP-N-acetyl-alpha-D-glucosamine = UDP-N-acetyl-alpha-D-mannosamine (products: UDP + N-acetyl-D-mannosamine)
Substrates and products: N-Acetyl-D-glucosamine -> ?; N-Acetyl-D-glucosamine 1-phosphate -> ?; UDP-glucose -> ?; UDP-N-acetyl-D-glucosamine -> UDP-N-acetyl-D-mannosamine (reversibility is not detected); UDP-N-acetylgalactosamine -> ?
Metals and ions: Mg2+ (increases activity)
Inhibitors (-): Cu2+; Fe3+; Mn2+; NEM; PCMB; Zn2+
Specific activity: 0.6 µmol/min/mg
Source tissue: liver
pH optimum: 7.7
Storage: 2°C, several days, maintains well over 50% of its activity

Salo, W.L.; Fletcher, H.G. Studies on the mechanism of action of uridine diphosphate N-acetylglucosamine 2-epimerase (1970), Biochemistry, 9, 882-885.
Organisms: Rattus norvegicus
Reaction and mechanism: UDP-N-acetyl-alpha-D-glucosamine = UDP-N-acetyl-alpha-D-mannosamine (UDP-N-acetyl-D-mannosamine is not an intermediate); UDP-N-acetyl-alpha-D-glucosamine = UDP-N-acetyl-alpha-D-mannosamine (products: UDP + N-acetyl-D-mannosamine)
Natural substrates and products: UDP-N-acetyl-D-glucosamine -> ? (possible role in the biogenesis of N-acetylmannosamine-containing macromolecules)
Substrates and products: UDP-N-acetyl-D-glucosamine -> UDP-N-acetyl-D-mannosamine (reversibility is not detected)
KM: 0.9 mM for UDP-N-acetyl-D-glucosamine
Source tissue: liver
Storage: 4°C, 80-90% loss of activity after 60 h

Sommar, K.M.; Ellis, D.B. Uridine diphosphate N-acetyl-D-glucosamine 2-epimerase from rat liver. I. Catalytic and regulatory properties (1972), Biochim. Biophys. Acta, 268, 581-589.
Organisms: Rattus norvegicus
Reaction and mechanism: UDP-N-acetyl-alpha-D-glucosamine = UDP-N-acetyl-alpha-D-mannosamine (products: UDP + N-acetyl-D-mannosamine)
Natural substrates and products: UDP-N-acetyl-D-glucosamine -> ? (initial enzyme responsible for the biosynthesis of CMP-N-acetylneuraminic acid)
Substrates and products: UDP-N-acetyl-D-glucosamine -> UDP-N-acetyl-D-mannosamine
Inhibitors (-): CMP-N-acetylneuraminic acid
KM: 0.2 mM for UDP-N-acetyl-D-glucosamine
Specific activity: 0.29 µmol/min/mg
Source tissue: liver
pH optimum: 7.1 (and a second optimum at pH 7.9); 7.9 (and a second optimum at pH 7.1)
pH range: 6.5-8.6 (6.5: about 30% of maximal activity, 8.6: about 65% of maximal activity)
Storage: -10°C, overnight, in a saturated (NH4)2SO4 solution, approximately 20% loss of activity

Sommar, K.M.; Ellis, D.B. Uridine diphosphate N-acetyl-D-glucosamine 2-epimerase from rat liver. II. Studies on the mechanism of action (1972), Biochim. Biophys. Acta, 268, 590-595.
Organisms: Rattus norvegicus
Reaction and mechanism: UDP-N-acetyl-alpha-D-glucosamine = UDP-N-acetyl-alpha-D-mannosamine (products: UDP + N-acetyl-D-mannosamine); UDP-N-acetyl-alpha-D-glucosamine = UDP-N-acetyl-alpha-D-mannosamine (ordered mechanism, where UDP is the first product released followed by irreversible formation of N-acetyl-mannosamine. A two step mechanism is proposed which involves the elimination of UDP from UDP-N-acetylglucosamine to give a 2-acetamidoglucal intermediate which is subsequently converted to N-acetylmannosamine)
Substrates and products: UDP-N-acetyl-D-glucosamine -> UDP-N-acetyl-D-mannosamine
Inhibitors (-): UDP
Source tissue: liver

Kikuchi, K.; Tsuiki, S. Purification and properties of UDP-N-acetylglucosamine 2'-epimerase from rat liver (1973), Biochim. Biophys. Acta, 327, 193-206.
Organisms: Rattus norvegicus
Substrates and products: UDP-N-acetyl-D-glucosamine -> UDP-N-acetyl-D-mannosamine
Inhibitors (-): CMP-N-acetylneuraminic acid (50% inhibition by 0.025 mM); UDP (competitive); UDPglucose; UMP; UTP
Ki: 0.025 mM for CMP-N-acetylneuraminic acid
KM: 0.08 mM for UDP-N-acetyl-D-glucosamine (and a second Km-value of 0.29 mM); 0.29 mM for UDP-N-acetyl-D-glucosamine (and a second Km-value of 0.08 mM)
Source tissue: liver
pH optimum: 8-8.5
Stability: DTT protects against inactivation at 4 C; UDP and UDP-N-acetylglucosamine protect the enzyme from inactivation by aging
Storage: 4°C, in presence of 0.1 mM UDP and 1 mM DTT, 3 days, 20% loss of activity

Kawamura, T.; Ichihara, N.; Ishimoto, N.; Ito, E. Biosynthesis of uridine diphosphate N-acetyl-D-mannosaminuronic acid from uridine diphosphate N-acetyl-D-glucosamine in Escherichia coli: separation of enzymes responsible for epimerization and dehydrogenation (1975), Biochem. Biophys. Res. Commun., 66, 1506-1512.
Organisms: Escherichia coli
Substrates and products: UDP-N-acetyl-D-glucosamine -> UDP-N-acetyl-D-mannosamine

Salo, W.L. The incorporation of tritium from tritium-enriched water into UDP-N-acetylglucosamine and UDP-N-acetyl-mannosamine catalyzed by UDP-N-acetylglucosamine 2-epimerase from Escherichia coli (1976), Biochim. Biophys. Acta, 452, 625-628.
Organisms: Escherichia coli
Reaction and mechanism: UDP-N-acetyl-alpha-D-glucosamine = UDP-N-acetyl-alpha-D-mannosamine (during epimerization, tritium from tritium-enriched water is incorporated into both UDP-N-acetyl-D-glucosamine and UDP-N-acetyl-D-mannosamine)
Substrates and products: UDP-N-acetyl-D-glucosamine -> UDP-N-acetyl-D-mannosamine (r)

Kawamura, T.; Kimura, M.; Yamamori, S.; Ito, E. Enzymatic formation of uridine diphosphate N-acetyl-D-mannosamine (1978), J. Biol. Chem., 253, 3595-3601.
Organisms: Bacillus cereus, Bacillus subtilis, Escherichia coli, Micrococcus luteus, Priestia megaterium, Staphylococcus aureus
Substrates and products: UDP-N-acetyl-alpha-D-mannosamine <=> UDP-N-acetyl-alpha-D-glucosamine [Bacillus cereus]; UDP-N-acetyl-D-glucosamine -> UDP-N-acetyl-D-mannosamine [Bacillus subtilis, Priestia megaterium]; UDP-N-acetyl-D-glucosamine -> UDP-N-acetyl-D-mannosamine (the reverse reaction with UDP-N-acetylmannosamine requires the presence of UDP-N-acetylglucosamine) [Escherichia coli, Bacillus cereus]
Metals and ions: not stimulated by any metal ion [Bacillus cereus]
Activators (+): UDP-N-acetylglucosamine (the reverse reaction with UDP-N-acetylmannosamine requires the presence of UDP-N-acetylglucosamine) [Escherichia coli, Bacillus cereus]
Inhibitors (-): UDP [Bacillus cereus]
KM: 0.22 mM for UDP-N-acetyl-alpha-D-mannosamine (in presence of 0.5 mM UDP-N-acetylglucosamine) [Bacillus cereus]; 1.1 mM for UDP-N-acetyl-D-glucosamine [Bacillus cereus]
Specific activity: 0.7 µmol/min/mg [Bacillus cereus]
pH optimum: 7.5-8 [Bacillus cereus]
Storage: -18°C, stable for several months [Bacillus cereus]

Kawamura, T.; Ishimoto, N.; Ito, E. Enzymatic synthesis of uridine diphosphate N-acetyl-D-mannosaminuronic acid (1979), J. Biol. Chem., 254, 8457-8465.
Organisms: Escherichia coli
Natural substrates and products: UDP-N-acetyl-D-glucosamine -> ? (UDP-N-acetyl-D-glucosamine 2-epimerase and UDP-N-acetyl-D-mannosamine dehydrogenase are responsible for the formation of UDP-N-acetyl-D-mannosaminuronic acid from UDP-N-acetyl-D-glucosamine)
Substrates and products: UDP-N-acetyl-alpha-D-mannosamine <=> UDP-N-acetyl-alpha-D-glucosamine; UDP-N-acetyl-D-glucosamine -> UDP-N-acetyl-D-mannosamine (the reverse reaction with UDP-N-acetylmannosamine requires the presence of UDP-N-acetylglucosamine)
Activators (+): UDP-N-acetylglucosamine (the reverse reaction with UDP-N-acetylmannosamine requires the presence of UDP-N-acetylglucosamine)
Inhibitors (-): PCMB
KM: 0.63 mM for UDP-N-acetylglucosamine; 1 mM for UDP-N-acetyl-alpha-D-mannosamine (in presence of 0.5 mM UDP-N-acetylglucosamine)
Specific activity: 7.08 µmol/min/mg
Subunits: dimer (2 * 38000, SDS-PAGE)
Molecular weight: 38000 Da (2 * 38000, SDS-PAGE); 76000 Da (gel filtraton)
pH optimum: 7-9
Storage: -18°C, stable for several months

Okubo, H.; Shibata, K.; Ishibashi, H.; Kudo, J.; Miyanaga, O.; Nagano, M. Glucosamine-6-P synthetase and UDP-GlcNAc 2'-epimerase activities in tumor-bearing animals (1979), Jpn. J. Clin. Chem., 8, 99-103.
Organisms: Rattus norvegicus
Source tissue: fibrosarcoma cell (enzyme activity is 18% of the activity found in normal livers); liver (enzyme activity increases in livers of tumor-bearing animals)

Kikuchi, K.; Tsuiki, S. UDP-N-acetylglucosamine 2'-epimerase of rat hepatoma and its comparison with the enzyme of rat liver (1980), Tohoku J. Exp. Med., 131, 209-214.
Organisms: Mus musculus, Rattus norvegicus
Inhibitors (-): CMP-N-acetylneuraminic acid [Rattus norvegicus]
KM: 0.08 mM for UDP-N-acetyl-D-glucosamine (UDP-N-acetyl-D-glucosamine, liver enzyme of tumor-bearing animals) [Rattus norvegicus]; 0.11 mM for UDP-N-acetyl-D-glucosamine (tumor enzyme) [Rattus norvegicus]
Source tissue: Ehrlich ascites carcinoma cell [Mus musculus]; Yoshida sarcoma cell [Rattus norvegicus]
pH optimum: 8-8.5 [Rattus norvegicus]
Purification: partial [Rattus norvegicus]

Kawamura, T.; Ishimoto, N.; Ito, E. UDP-N-acetyl-D-glucosamine 2'-epimerase from Escherichia coli (1982), Methods Enzymol., 83, 515-519.
Organisms: Escherichia coli
Substrates and products: UDP-N-acetyl-alpha-D-mannosamine <=> UDP-N-acetyl-alpha-D-glucosamine; UDP-N-acetyl-D-glucosamine -> UDP-N-acetyl-D-mannosamine (the reverse reaction with UDP-N-acetylmannosamine requires the presence of UDP-N-acetylglucosamine)
Activators (+): UDP-N-acetylglucosamine (the reverse reaction with UDP-N-acetylmannosamine requires the presence of UDP-N-acetylglucosamine)
Inhibitors (-): PCMB
KM: 0.5 mM for UDP-N-acetyl-alpha-D-mannosamine (in presence of 1 mM UDP-N-acetylglucosamine); 0.63 mM for UDP-N-acetylglucosamine
Specific activity: 7.08 µmol/min/mg
Subunits: dimer (2 * 38000, SDS-PAGE)
Molecular weight: 38000 Da (2 * 38000, SDS-PAGE); 76000 Da (gel filtraton)
pH optimum: 7-9
Storage: -18°C, stable for several months

Van Rinsum, J.; van Dijk, W.; Hooghwinkel, G.J.M.; Ferwerda, W. Subcellular localization and tissue distribution of sialic acid precursor-forming enzymes (1983), Biochem. J., 210, 21-28.
Organisms: Rattus norvegicus, Rattus norvegicus Wistar
Natural substrates and products: UDP-N-acetyl-D-glucosamine -> ? [Rattus norvegicus, Rattus norvegicus Wistar]
Localisation: soluble [Rattus norvegicus]
Source tissue: intestinal mucosa (enzyme is detected only in sialoglycoprotein-secreting tissues) [Rattus norvegicus]; liver (enzyme is detected only in sialoglycoprotein-secreting tissues) [Rattus norvegicus]; salivary gland (enzyme is detected only in sialoglycoprotein-secreting tissues) [Rattus norvegicus]

Corfield, A.P.; Clamp, J.R.; Wagner, S.A. The metabolism of sialic acids in isolated rat colonic mucosal cells (1983), Biochem. Soc. Trans., 11, 767-768.
Organisms: Rattus norvegicus
Source tissue: intestinal mucosa (activity in colonic tissue is 25-50times lower than in liver)

Harrington, C.R.; Baddiley, J. Biosynthesis of wall teichoic acids in Staphylococcus aureus H, Micrococcus varians and Bacillus subtilis W23 (1985), Eur. J. Biochem., 153, 639-645.
Organisms: Kocuria varians, Staphylococcus aureus
Localisation: membrane [Staphylococcus aureus, Kocuria varians]

Kawamura, T.; Ichihara, N.; Sugiyama, S.; Yokota, H.; Ishimoto, N.; Ito, E. Biosynthesis of UDP-N-acetyl-D-glucosaminuronic acid and UDP-N-acetyl-D-mannosaminuronic acid in Micrococcus luteus (1985), J. Biochem., 98, 105-116.
Organisms: Micrococcus luteus

Scocca, J.R. Identification of N-acetylhexosamines produced by enzymes of the N-acetylneuraminic acid metabolic pathway by borate complex anion-exchange chromatography of the corresponding N-acetylhexosaminitols (1986), Anal. Biochem., 156, 61-66.
Organisms: Homo sapiens
Natural substrates and products: UDP-N-acetyl-D-glucosamine -> ? (enzyme of the N-acetylneuraminic acid metabolic pathway)
Substrates and products: UDP-N-acetyl-D-glucosamine -> UDP-N-acetyl-D-mannosamine
Source tissue: fibroblast (skin)

Sala, R.F.; Morgan, P.M.; Tanner, M.E. Enzymic formation and release of a stable glycal intermediate: the mechanism of the reaction catalyzed by UDP-N-acetylglucosamine 2-epimerase (1996), J. Am. Chem. Soc., 118, 3033-3034.
Organisms: Escherichia coli
Reaction and mechanism: UDP-N-acetyl-alpha-D-glucosamine = UDP-N-acetyl-alpha-D-mannosamine (the mechanism involves a trans-elimination of monoprotic UDP to form 2-acetamidoglucal. Followed by a syn-addition, in the direction of UDP-N-acetyl-D-mannosamine formation)
Substrates and products: UDP-N-acetyl-D-glucosamine -> UDP-N-acetyl-D-mannosamine

Zeitler, R.; Banzer, J.P.; Bauer, C.; Reutter, W. Inhibition of the biosynthesis of N-acetylneuraminic acid by metal ions and selenium in vitro (1992), Biometals, 5, 103-109.
Organisms: Rattus norvegicus
Natural substrates and products: UDP-N-acetyl-D-glucosamine -> ? (enzyme of biosynthesis of N-acetylneuraminic acid)
Inhibitors (-): Cd2+; Co2+; Cs+; Cu2+; Fe3+; Hg2+; Li+; Pb2+; Selenite; SeO2; VO3-; Zn2+
Source tissue: liver

Gal, B.; Ruano, M.J.; Puente, R.; Garcia-Pardo, L.A.; Rueda, R.; Gil, A.; Hueso, P. Developmental changes in UDP-N-acetylglucosamine 2-epimerase activity in rat and guinea-pig liver (1997), Comp. Biochem. Physiol. B, 118, 13-15.
Organisms: Cavia porcellus, Rattus norvegicus
Source tissue: liver (enzyme activity is low at birth, increases to a maximum value on day 15, and falls gradually until day 30, thereafter it increases up to the 60th day) [Cavia porcellus, Rattus norvegicus]

Stäsche, R.; Hinderlich, S.; Weise, C.; Effertz, K.; Lucka, L.; Moormann, P.; Reutter, W. A bifunctional enzyme catalyzes the first two steps in N-acetylneuraminic acid biosynthesis of rat liver. Molecular cloning and functional expression of UDP-N-acetyl-glucosamine 2-epimerase/N-acetylmannosamine kinase (1997), J. Biol. Chem., 272, 24319-24324.
Organisms: Rattus norvegicus
Protein: Gne (O35826) (bifunctional enzyme EC 5.1.3.14/EC 2.7.1.60)
Localisation: cytosol
Source tissue: intestinal mucosa; liver; salivary gland (enzyme is detected only in sialoglycoprotein-secreting tissues)
Subunits: x * 79000, calculation from nucleotide sequence
Molecular weight: 79000 Da (x * 79000, calculation from nucleotide sequence)
Cloning: bifunctional enzyme EC 5.1.3.14/EC 2.7.1.60, expressed in COS7 cells

Hinderlich, S.; Stäsche, R.; Zeitler, R.; Reutter, W. A bifunctional enzyme catalyzes the first two steps in N-acetylneuraminic acid biosynthesis of rat liver. Purification and characterization of UDP-N-acetylglucosamine 2-epimerase/N-acetylmannosamine kinase (1997), J. Biol. Chem., 272, 24313-24318.
Organisms: Rattus norvegicus
Protein: bifunctional enzyme EC 5.1.3.14/EC 2.7.1.60
Inhibitors (-): CMP-N-acetylneuraminic acid
KM: 0.011 mM for UDP-N-acetyl-D-glucosamine (bifunctional enzyme EC5.1.3.14/EC2.7.1.60)
Specific activity: 0.878 µmol/min/mg
Localisation: cytosol
Source tissue: liver
Subunits: hexamer (bifunctional enzyme EC 5.1.3.14/EC 2.7.1.60, SDS-PAGE)
Molecular weight: 450000 Da (gel filtration)
Storage: -70°C, stable for several months
Purification: bifunctional enzyme EC 5.1.3.14/EC 2.7.1.60

Morgan, P.M.; Sala, R.F.; Tanner, M.E. Elimination in the reactions catalyzed by UDP-N-acetylglucosamine 2-epimerase (1997), J. Am. Chem. Soc., 119, 10269-10277.
Organisms: Escherichia coli
Reaction and mechanism: UDP-N-acetyl-alpha-D-glucosamine = UDP-N-acetyl-alpha-D-mannosamine (mechanism proceeds via cleavage of the anomeric C-O bond, with 2-acetamidoglucal and UDP as enzyme-bound intermediates. It is likely that E1-eliminations via oxocarbenium intermediates are involved in the reaction)
Substrates and products: 3'-deoxy-UDP-N-acetylglucosamine is not a substrate
Activators (+): enzyme does not contain a tightly bound NAD+

Corfield, A.P.; Hutton, C.W.; Clamp, J.R.; Dieppe, P.A. Changes in sialic acid metabolism occur in colon and liver during the acute-phase response (1986), Biochem. Soc. Trans., 14, 628-629.
Organisms: Rattus norvegicus
Source tissue: colon (enzyme activity is significantly elevated at 8 h after intradermal injection of carageenan or urate crystals, falling to normal levels by day 3); liver (enzyme activity is significantly elevated at 8 h after intradermal injection of carrageenan or urate crystals, falling to normal levels by day 3)

Corfield, A.P.; Rainey, J.B.; Clamp, J.R.; Wagner, S.A. Changes in the activity of the enzymes involved in sialic acid metabolism in isolated rat colonic mucosal cells on administration of azoxymethane (1983), Biochem. Soc. Trans., 11, 766-767.
Organisms: Rattus norvegicus
Source tissue: intestinal mucosa (colonic mucosa: normal mucosa, non-malignant mucosa in azomethane treated animals, low activity in azomethane-induced tumor tissue)

Effertz, K.; Hinderlich, S.; Reutter, W. Selective loss of either the epimerase or kinase activity of UDP-N-acetylglucosamine 2-epimerase/N-acetylmannosamine kinase due to site-directed mutagenesis based on sequence alignments (1999), J. Biol. Chem., 274, 28771-28778.
Organisms: Rattus norvegicus
Natural substrates and products: key enzyme of N-acetylneuraminic acid biosynthesis
Substrates and products: bifunctional enzyme UDP-N-acetylglucosamine 2-epimerase/N-acetylmannosamine kinase
Inhibitors (-): CMP-N-acetylneuraminic acid (feedback inhibitor)
Localisation: cytosol
Variants: D413K (enzyme with mutation in the putative kinase active site shows drastic loss in their kinase activity but retains their epimerase activity); D413N (enzyme with mutation in the putative kinase active site shows drastic loss in their kinase activity but retains their epimerase activity); H110A (mutant enzyme shows a drastic loss of epimerase activity, oligomerization is significantly different from that of the wild-type enzyme,loss of epimerase activity can largely by attributed to incorrect protein folding); H132A (mutant enzyme shows a drastic loss of epimerase activity, oligomerization is significantly different from that of the wild-type enzyme, loss of epimerase activity can largely by attributed to incorrect protein folding); H155A (mutant enzyme forms mainly trimeric enzyme with small amounts of hexamer); H155A (mutant enzyme shows a drastic loss of epimerase activity, loss of epimerase activity can largely by attributed to incorrect protein folding); H157A (mutant enzyme forms mainly trimeric enzyme with small amounts of hexamer); H157A (mutant enzyme shows a drastic loss of epimerase activity, loss of epimerase activity can largely by attributed to incorrect protein folding); H45A (mutant enzyme shows a drastic loss of epimerase activity); R420M (enzyme with mutation in the putative kinase active site shows drastic loss in their kinase activity but retains their epimerase activity)
Subunits: hexamer (6 * 75000, SDS-PAGE)
Molecular weight: 75000 Da (6 * 75000, SDS-PAGE); 450000 Da (gel filtration)
Cloning: high level overexpression of the active enzyme is established by using the baculovirus/Sf9 system
Names used: bifunctional enzyme UDP-N-acetylglucosamine 2-epimerase/N-acetylmannosamine kinase

Lucka, L.; Krause, M.; Danker, K.; Reutter, W.; Horstkorte, R. Primary structure and expression analysis of human UDP-N-acetyl-glucosamine-2-epimerase/N-acetylmannosamine kinase, the bifunctional enzyme in neuraminic acid biosynthesis (1999), FEBS Lett., 454, 341-344.
Organisms: Homo sapiens
Protein: GNE (Q9Y223)
Natural substrates and products: key enzyme for biosynthesis of N-acetylneuraminate is the bifunctional enzyme UDP-N-acetylglucosamine 2-epimerase/N-acetylmannosamine kinase, catalyzing the first two steps of the biosynthesis in the cytosol
Localisation: cytosol
Names used: bifunctional enzyme UDP-N-acetylglucosamine 2-epimerase/N-acetylmannosamine kinase

Sri Kannathasan, V.; Staines, A.G.; Dong, C.J.; Field, R.A.; Preston, A.G.; Maskell, D.J.; Naismith, J.H. Overexpression, purification, crystallization and data collection on the Bordetella pertussis wlbD gene product, a putative UDP-GlcNAc 2'-epimerase (2001), Acta Crystallogr. Sect. D, 57, 1310-1312.
Organisms: Bordetella pertussis
Subunits: x * 40000, SDS-PAGE; x * 39368, calculation from nucleotide sequence
Molecular weight: 39368 Da (x * 39368, calculation from nucleotide sequence); 40000 Da (x * 40000, SDS-PAGE)
Crystal structure: vapor diffusion method
Cloning: overexpression in Escherichia coli
Names used: UDP-GlcNAc 2'-epimerase

Campbell, R.E.; Mosimann, S.C.; Tanner, M.E.; Strynadka, N.C. The structure of UDP-N-acetylglucosamine 2-epimerase reveals homology to phosphoglycosyl transferases (2000), Biochemistry, 39, 14993-15001.
Organisms: Escherichia coli
Protein: wecB (P27828)
Crystal structure: hanging drop vapor diffusion method, selenomethionyl enzyme, X-ray structure at 2.5 A of the enzyme with bound UDP

Blume, A.; Chen, H.; Reutter, W.; Schmidt, R.R.; Hinderlich, S. 2',3'-Dialdehydo-UDP-N-acetylglucosamine inhibits UDP-N-acetylglucosamine 2-epimerase, the key enzyme of sialic acid biosynthesis (2002), FEBS Lett., 521, 127-132.
Organisms: Rattus norvegicus
Substrates and products: enzyme catalyzes the first step in synthesis of sialic acids
Inhibitors (-): 2',3'-dialdehydro-ADP (efficient inhibition is most likely due to the structural similarity to o-UDP and not to an allosteric effect via the ATP binding site); 2',3'-dialdehydro-UDP (binds to the active site of the enzyme); 2',3'-dialdehydro-UDP-alpha-D-N-acetylglucosamine (0.05 mM, 70% inhibition after 30 min. 0.25 mM, 90% inhibition. Covalently bound to amino acids in the active site causing an irreversible inhibition. Effective inhibitor may serve as a basis for the chemical synthesis of further inhibitors)

Chou, W.K.; Hinderlich, S.; Reutter, W.; Tanner, M.E. Sialic acid biosynthesis: stereochemistry and mechanism of the reaction catalyzed by the mammalian UDP-N-acetylglucosamine 2-epimerase (2003), J. Am. Chem. Soc., 125, 2455-2461.
Organisms: Rattus norvegicus
Natural substrates and products: the bifunctional enzyme UDP-N-acetylglucosamine 2-epimerase/ManNAc kinase catalyzes the first two steps in the biosynthesis of the sialic acids
Substrates and products: reaction mechanism involving an anti-elimination of UDP to give 2-acetamidoglucal, followed by a syn-addition of water
KM: 0.026 mM for UDP-N-acetyl-D-glucosamine (37°C, pH 7.5)
kcat: 0.33 s-1 for UDP-N-acetyl-D-glucosamine (37°C, pH 7.5)
Stability: the purified enzyme is 80% pure, no further purification because it is unstable to freezing and has limited stability upon storage at 4°C
Storage: 4°C, purified enzyme is 80% pure, no further purification because it is unstable to freezing and has limited stability upon storage at 4°C
Purification: recombinant enzyme expressed in Spodoptera frugiperda cells using a baculovirus expression system
Names used: bifunctional enzyme UDP-N-acetylglucosamine 2-epimerase/ManNAc kinase

Vann, W.F.; Daines, D.A.; Murkin, A.S.; Tanner, M.E.; Chaffin, D.O.; Rubens, C.E.; Vionnet, J.; Silver, R.P. The NeuC protein of Escherichia coli K1 is a UDP N-acetylglucosamine 2-epimerase (2004), J. Bacteriol., 186, 706-712.
Organisms: Escherichia coli, Escherichia coli K1
Protein: K1 [Escherichia coli, Escherichia coli K1]
Cloning: cloning of the neuC gene into an intein expression vector to facilitate purification [Escherichia coli]
Names used: NeuC protein [Escherichia coli]

Stolz, F.; Reiner, M.; Blume, A.; Reutter, W.; Schmidt, R.R. Novel UDP-glycal derivatives as transition state analogue inhibitors of UDP-GlcNAc 2-epimerase (2004), J. Org. Chem., 69, 665-679.
Organisms: Rattus norvegicus
Natural substrates and products: the enzyme catalyzes the first step of sialic acid biosynthesis
Inhibitors (-): 3-acetamido-2,6-anhydro-3-deoxy-D-arabino-hept-2-enopyranosonate; uridine 5'-(3-acetamido-3-deoxy-2-O-methyl-alpha-D-gluco-hept-2-ulopyranos-1-yl diphosphate); uridine 5'-(3-acetamido-3-deoxy-2-O-methyl-alpha-D-manno-hept-2-ulopyranos-1-yl diphosphate) (weak); uridine 5'-[(Z)-2,6-anhydro-1-deoxy-D-galactohept-1-enitol-1-yl phosphono] phosphate (weak); uridine 5'-[(Z)-2,6-anhydro-1-deoxy-D-glucohept-1-enitol-1-yl phosphono] phosphate; uridine 5'-[(Z)-2,6-anhydro-1-deoxy-D-mannohept-1-enitol-1-yl phosphono] phosphate; uridine 5'-[(Z)-3-acetamido-2,6-anhydro-1,3-dideoxy-D-arabino-hept-1-enitol-1-yl phosphono] phosphate; uridine 5'-[(Z)-3-acetamido-2,6-anhydro-1,3-dideoxy-D-gluco-hept-1-enitol-1-yl phosphono] phosphate

Keppler, O.T.; Hinderlich, S.; Langner, J.; Schwartz-Albiez, R.; Reutter, W.; Pawlita, M. UDP-GlcNAc 2-epimerase: a regulator of cell surface sialylation (1999), Science, 284, 1372-1376.
Organisms: Homo sapiens
Natural substrates and products: rate-limiting step in sialic acid biosynthesis pathway. The enzyme is the major determinant of cell surface sialylation in hematopoietic cell lines and is a critical regulator of the function of specific cell surface adhesion molecules
Names used: UDP-GlcNAc 2-epimerase

Blume, A.; Weidemann, W.; Stelzl, U.; Wanker, E.E.; Lucka, L.; Donner, P.; Reutter, W.; Horstkorte, R.; Hinderlich, S. Domain-specific characteristics of the bifunctional key enzyme of sialic acid biosynthesis, UDP-N-acetylglucosamine 2-epimerase/N-acetylmannosamine kinase (2004), Biochem. J., 384, 599-607.
Organisms: Rattus norvegicus
Variants: DELTA1-234 (mutant enzyme shows no N-epimerase activity); DELTA1-356 (mutant enzyme shows no N-epimerase activity); DELTA1-39 (mutant enzyme shows no N-epimerase activity); DELTA383-722 (epimerase activity is 2% of wild-type enzyme); DELTA490-722 (epimerase activity is 15% of wild-type enzyme); DELTA597-722 (epimerase activity is 2% of wild-type enzyme); DELTA697-722 (epimerase activity is about 70% of wild-type enzyme); DELTA717-722 (epimerase activity is about 95% of wild-type enzyme)
Subunits: hexamer (6 * 85000, SDS-PAGE)
Molecular weight: 85000 Da (6 * 85000, SDS-PAGE); 500000 Da (gel filtration)
Cloning: expression in Sf9 insect cells, wild-type enzyme and mutant enzymes DELTA1-39, DELTA1-234, DELTA1-356, DELTA383-722, DELTA490-722, DELTA597-722, DELTA697-722, DELTA717-722
Names used: UDP-N-acetylglucosamine 2-epimerase/N-acetylmannosamine kinase (bifunctional enzyme)

Murkin, A.S.; Chou, W.K.; Wakarchuk, W.W.; Tanner, M.E. Identification and mechanism of a bacterial hydrolyzing UDP-N-acetylglucosamine 2-epimerase (2004), Biochemistry, 43, 14290-14298.
Organisms: Neisseria meningitidis, Neisseria meningitidis MC58 group B
Protein: MC58 group B [Neisseria meningitidis]
Natural substrates and products: UDP-N-acetyl-D-glucosamine -> UDP-N-acetyl-D-mannosamine (first step of sialic acid biosynthesis) [Neisseria meningitidis, Neisseria meningitidis MC58 group B]
Substrates and products: UDP-N-acetyl-D-glucosamine -> UDP-N-acetyl-D-mannosamine (mechanism involves an anti elimination of UDP to form 2-acetamidoglucal as an intermediate, followed by syn-addition of water) [Neisseria meningitidis, Neisseria meningitidis MC58 group B]
Variants: D100N (no conversion of UDP-N-acetyl-D-glucosamine to UDP + N-acetyl-D-mannosamine) [Neisseria meningitidis]; D131N (no conversion of UDP-N-acetyl-D-glucosamine to UDP + N-acetyl-D-mannosamine, acetamidoglucal is released from the active site during catalysis) [Neisseria meningitidis]; E122Q (no conversion of UDP-N-acetyl-D-glucosamine to UDP + N-acetyl-D-mannosamine, acetamidoglucal is released from the active site during catalysis) [Neisseria meningitidis]
Cloning: overexpression in Escherichia coli BL21(DE3), wild-type enzyme and mutant enzymes D100N, E122Q and D131N [Neisseria meningitidis]

Samuel, J.; Tanner, M.E. Active site mutants of the "non-hydrolyzing" UDP-N-acetylglucosamine 2-epimerase from Escherichia coli (2004), Biochim. Biophys. Acta, 1700, 85-91.
Organisms: Escherichia coli
Substrates and products: UDP-N-acetyl-D-glucosamine <=> UDP-N-acetyl-D-mannosamine
Activators (+): UDP-N-acetyl-D-glucosamine (allosteric activation)
KM: 0.6 mM for UDP-N-acetyl-D-glucosamine (37°C, pH 8.8, wild-type enzyme); 17.2 mM for UDP-N-acetyl-D-glucosamine (37°C, pH 8.8, muatnt enzyme H213N)
kcat: 0.15 s-1 for UDP-N-acetyl-D-glucosamine (37°C, pH 8.8, muatnt enzyme H213N); 7.1 s-1 for UDP-N-acetyl-D-glucosamine (37°C, pH 8.8, wild-type enzyme)
Variants: D95N (about 18000 fold decrease in turnover number for UDP-N-acetyl-D-glucosamine, not possible to obtain accurate kinetic constants); E117Q (about 18000 fold decrease in turnover number for UDP-N-acetyl-D-glucosamine, not possible to obtain accurate kinetic constants); E131Q (about 18000 fold decrease in turnover number for UDP-N-acetyl-D-glucosamine, not possible to obtain accurate kinetic constants); H213N (30fold increase in Km-value and 50fold decrease in turnover-number for UDP-N-acetyl-D-glucosamine. Unlike the wild-type enzyme no inhibition is detected at UDP-concentrations up to 10 mM); K15A (more than 100fold increase in KM-value for UDP-N-acetyl-D-glucosamine)
Cloning: wild-type and mutant enzymes expressed in Escherichia coli
Purification: recombinant wild-type and mutant enzymes, His-tagged proteins
Names used: non-hydrolyzing UDP-N-acetylglucosamine 2-epimerase

Krause, S.; Hinderlich, S.; Amsili, S.; Horstkorte, R.; Wiendl, H.; Argov, Z.; Mitrani-Rosenbaum, S.; Lochmueller, H. Localization of UDP-GlcNAc 2-epimerase/ManAc kinase (GNE) in the Golgi complex and the nucleus of mammalian cells (2005), Exp. Cell Res., 304, 365-379.
Organisms: Homo sapiens
Localisation: Golgi apparatus; nucleus
Source tissue: skeletal muscle (developmentally regulated: high levels in immature myoblast but low levels in mature skeletal muscle)
Names used: GNE; UDP-GlcNAc 2-epimerase/ManAc kinase (bifunctional enzyme); UDP-N-acetylglucosamine-2-epimerase/N-acetylmannosamine kinase

Giordanengo, V.; Ollier, L.; Lanteri, M.; Lesimple, J.; March, D.; Thyss, S.; Lefebvre, J.C. Epigenetic reprogramming of UDP-N-acetylglucosamine 2-epimerase/N-acetylmannosamine kinase (GNE) in HIV-1-infected CEM T cells (2004), FASEB J., 18, 1961-1963.
Organisms: Homo sapiens
Protein: GNE (Q9Y223)
Natural substrates and products: downregulation of UDP-N-acetylglucosamine 2-epimerase/N-acetylmannosamine kinase in hyposialylated HIV-infected T cells with consequential glycosylation modification (the deficiency can be entirely corrected by nutrient complementation with N-acetylmannosamine). The promoter of UDP-N-acetylglucosamine 2-epimerase/N-acetylmannosamine kinase is de novo hypermethylated in HIV-infected CEM cells
Source tissue: CEM cell (HIV-infected. Downregulation of UDP-N-acetylglucosamine 2-epimerase/N-acetylmannosamine kinase in hyposialylated HIV-infected T cells)
Names used: UDP-N-acetylglucosamine 2-epimerase/N-acetylmannosamine kinase